MNXR167630: reaction in the MetaNetX namespace

Reaction: (8Z,11Z,14Z,17Z)-eicosatetraenoyl-CoA + NADP(+) = (2E,8Z,11Z,14Z,17Z)-eicosapentaenoyl-CoA + H(+) + NADPH
Mass and charge balanced.
Compounds:
- (8Z,11Z,14Z,17Z)-eicosatetraenoyl-CoA (MNXM1104574; chebi:74265), C41H62N7O17P3S, charge -4, SMILES CC/C=C\C/C=C\C/C=C\C/C=C\CCCCCCC(=O)SCCNC(=O)CCNC(=O)[C@H](O)C(C)(C)COP(=O)([O-])OP(=O)([O-])OC[C@H]1O[C@@H](N2C=NC3=C2N=CN=C3N)[C@H](O)[C@@H]1OP(=O)([O-])[O-]
- NADP(+) (MNXM5; chebi:58349), C21H25N7O17P3, charge -3, SMILES NC(=O)C1=CC=C[N+]([C@@H]2O[C@H](COP(=O)([O-])OP(=O)([O-])OC[C@H]3O[C@@H](N4C=NC5=C4N=CN=C5N)[C@H](OP(=O)([O-])[O-])[C@@H]3O)[C@@H](O)[C@H]2O)=C1
- (2E,8Z,11Z,14Z,17Z)-eicosapentaenoyl-CoA (MNXM145823; chebi:76458), C41H60N7O17P3S, charge -4, SMILES CC/C=C\C/C=C\C/C=C\C/C=C\CCCC/C=C/C(=O)SCCNC(=O)CCNC(=O)[C@H](O)C(C)(C)COP(=O)([O-])OP(=O)([O-])OC[C@H]1O[C@@H](N2C=NC3=C2N=CN=C3N)[C@H](O)[C@@H]1OP(=O)([O-])[O-]
- H(+) (MNXM1; mnx:PROTON), H, charge 1, SMILES [H+]
- NADPH (MNXM738702; chebi:57783), C21H26N7O17P3, charge -4, SMILES NC(=O)C1=CN([C@@H]2O[C@H](COP(=O)([O-])OP(=O)([O-])OC[C@H]3O[C@@H](N4C=NC5=C4N=CN=C5N)[C@H](OP(=O)([O-])[O-])[C@@H]3O)[C@@H](O)[C@H]2O)C=CC1

The same reaction in each source database:
- Rhea 39455: (2E,8Z,11Z,14Z,17Z)-eicosapentaenoyl-CoA + NADPH + H(+) = (8Z,11Z,14Z,17Z)-eicosatetraenoyl-CoA + NADP(+)
